Organism: Mesorhizobium japonicum (strain LMG 29417 / CECT 9101 / MAFF 303099) (Mesorhizobium loti (strain MAFF 303099))

Member: tRNA (guanine-N(7)-)-methyltransferase, gene trmB (mlr5547), UniProt Q98BJ3, EC 2.1.1.33
  guanosine(46) in tRNA + S-adenosyl-L-methionine = N(7)-methylguanosine(46) in tRNA + S-adenosyl-L-homocysteine [RHEA:42708]
  Function: Catalyzes the formation of N(7)-methylguanine at position 46 (m7G46) in tRNA.
  Evidence for the pathway: by sequence model

Pathway: N(7)-methylguanine-tRNA biosynthesis (trna modification) in Mesorhizobium japonicum (strain LMG 29417 / CECT 9101 / MAFF 303099) (Mesorhizobium loti (strain MAFF 303099)).
